# Ranpirnase (USAN)
KEGG drug D05702
Also called: Onconase (TN)

[Properties]
  Formula: C520H810N142O155S9
  Exact mass: 11811.7352
  Mol weight: 11819.46
  Type: Peptide
  Source: Rana pipiens
  Sequence: XDWLTFQKKH ITNTRDVDCD NIMSTNLFHC KDKNTFIYSR PEPVKAICKG IIASKNVLTT SEFYLSDCNV TSRPCKYKLK KSTNKFCVTC ENQAPVHFVG VGSC (Disulfide bridge: 19-68, 30-75, 48-90, 87-104)

[Efficacy]
  Antineoplastic, Ribonuclease

[Comment]
  Treatment of solid tumors

[Cross-references]
  CAS: 196488-72-9
  PubChem: 47207363
